N-Hydroxy-L-valine
KEGG compound C20313

Properties:
  Formula: C5H11NO3
  Exact mass: 133.0739
  Mol weight: 133.15

Reactions:
  L-Valine + Oxygen + [Reduced NADPH---hemoprotein reductase] <=> N-Hydroxy-L-valine + [Oxidized NADPH---hemoprotein reductase] + H2O (R10031, EC 1.14.14.38, 1.14.14.39)
  N-Hydroxy-L-valine + Oxygen + [Reduced NADPH---hemoprotein reductase] <=> N,N-Dihydroxy-L-valine + [Oxidized NADPH---hemoprotein reductase] + H2O (R10032, EC 1.14.14.38, 1.14.14.39)

Pathways:
  Cyanoamino acid metabolism (map00460)
  Metabolic pathways (map01100)
  Biosynthesis of secondary metabolites (map01110)

Cross-references:
  PubChem: 163312051
